Organism: Homo sapiens
Source: OmniPath, locational category of intercellular communication

Members (3078):
- , 113, ABCA1, ABCA12, ABCA13, ABCA3, ABCA4, ABCA6, ABCA7, ABCA8, ABCA9, ABCB1, ABCB11, ABCB4, ABCB5, ABCC1, ABCC10, ABCC11, ABCC12, ABCC2, ABCC3, ABCC4, ABCC5, ABCC9, ABCG2, ABCG4, ABCG5, ACE, ACE2, ACHE, ACKR1, ACKR2, ACKR3, ACKR4, ACP2, ACP3, ACP4, ACVR1, ACVR1B, ACVR1C, ACVR2A, ACVR2B, ACVRL1, ADAM10, ADAM11, ADAM12, ADAM15, ADAM17, ADAM18, ADAM19
- ADAM2, ADAM20, ADAM21, ADAM22, ADAM23, ADAM28, ADAM29, ADAM30, ADAM32, ADAM33, ADAM7, ADAM8, ADAM9, ADCY1, ADCY2, ADCY3, ADCY5, ADCY6, ADCY7, ADCY9, ADCYAP1R1, ADGRA1, ADGRA2, ADGRA3, ADGRB1, ADGRB2, ADGRB3, ADGRD1, ADGRD2, ADGRE1, ADGRE2, ADGRE3, ADGRE4P, ADGRE5, ADGRF1, ADGRF2P, ADGRF3, ADGRF4, ADGRF5, ADGRG1, ADGRG2, ADGRG3, ADGRG4, ADGRG5, ADGRG6, ADGRG7, ADGRL1, ADGRL2, ADGRL3, ADGRL4
- ADGRV1, ADIPOR1, ADIPOR2, ADORA1, ADORA2A, ADORA2B, ADORA3, ADRA1A, ADRA1B, ADRA1D, ADRA2A, ADRA2B, ADRA2C, ADRB1, ADRB2, ADRB3, AFDN, AGER, AGR2, AGTR1, AGTR2, AJAP1, ALCAM, ALK, ALPG, ALPI, ALPL, ALPP, AMFR, AMHR2, AMIGO1, AMIGO2, AMIGO3, AMN, ANKH, ANO1, ANO2, ANO3, ANO5, ANO6, ANO7, ANO9, ANPEP, ANTXR1, ANTXR2, ANTXRL, ANXA1, ANXA2, AOC3, APCDD1
- APLNR, APLP1, APLP2, APP, AQP1, AQP10, AQP2, AQP4, AQP5, AQP9, AR, AREG, ARF1, ARMH4, ART1, ART3, ART4, ASGR1, ASGR2, ASIC1, ASIC4, ASIC5, ASTN1, ASTN2, ATG9A, ATP13A2, ATP13A3, ATP13A5, ATP1A1, ATP1A2, ATP1A3, ATP1A4, ATP1B1, ATP1B2, ATP1B3, ATP2B2, ATP2B3, ATP2B4, ATP4B, ATP5F1B, ATP6AP2, ATP6V0A2, ATRAID, ATRN, ATRNL1, AVPR1A, AVPR1B, AVPR2, AXL, BACE1
- BACE2, BAMBI, BCAM, BCAN, BDKRB1, BDKRB2, BEST2, BEST4, BEX3, BMPR1A, BMPR1B, BMPR2, BOC, BRS3, BSG, BST1, BST2, BTC, BTLA, BTN1A1, BTN2A1, BTN2A2, BTN2A3P, BTN3A1, BTN3A2, BTN3A3, BTNL10P, BTNL3, BTNL9, C11orf24, C11orf87, C14orf132, C19orf18, C1orf159, C3AR1, C3orf80, C5AR1, C5AR2, CA12, CA14, CA4, CA9, CACHD1, CACNA1C, CACNA1G, CACNA1I, CACNA2D1, CACNA2D2, CACNG1, CACNG2
- CACNG3, CACNG4, CACNG5, CACNG6, CACNG7, CACNG8, CADM1, CADM2, CADM3, CADM4, CALCR, CALCRL, CALHM2, CALHM5, CALY, CANX, CASD1, CASR, CATSPERD, CATSPERE, CATSPERG, CAV1, CCKAR, CCKBR, CCR1, CCR10, CCR2, CCR3, CCR4, CCR5, CCR6, CCR7, CCR8, CCR9, CCRL2, CD101, CD109, CD14, CD151, CD160, CD163, CD163L1, CD164, CD164L2, CD177, CD180, CD19, CD1A, CD1B, CD1C
- CD1D, CD1E, CD2, CD200, CD200R1, CD200R1L, CD207, CD209, CD22, CD226, CD24, CD244, CD247, CD248, CD27, CD274, CD276, CD28, CD300A, CD300C, CD300E, CD300LB, CD300LD, CD300LF, CD300LG, CD302, CD320, CD33, CD34, CD36, CD37, CD38, CD3D, CD3E, CD3G, CD4, CD40, CD40LG, CD44, CD46, CD47, CD48, CD5, CD52, CD53, CD55, CD58, CD59, CD6, CD63
- CD68, CD69, CD7, CD70, CD72, CD74, CD79A, CD79B, CD80, CD81, CD82, CD83, CD84, CD86, CD8A, CD8B, CD8B2, CD9, CD93, CD96, CD99, CDCP1, CDH1, CDH10, CDH11, CDH12, CDH13, CDH15, CDH16, CDH17, CDH18, CDH19, CDH2, CDH20, CDH22, CDH23, CDH24, CDH26, CDH3, CDH4, CDH5, CDH6, CDH7, CDH8, CDH9, CDHR1, CDHR2, CDHR3, CDHR4, CDHR5
- CDON, CEACAM1, CEACAM19, CEACAM20, CEACAM21, CEACAM3, CEACAM4, CEACAM5, CEACAM6, CEACAM7, CEACAM8, CELSR1, CELSR2, CELSR3, CFC1, CFC1B, CFTR, CHL1, CHODL, CHPT1, CHRM1, CHRM2, CHRM3, CHRM4, CHRM5, CHRNA1, CHRNA10, CHRNA2, CHRNA3, CHRNA4, CHRNA5, CHRNA6, CHRNA7, CHRNA9, CHRNB1, CHRNB2, CHRNB3, CHRNB4, CHRND, CHRNE, CHRNG, CKAP4, CLCA2, CLCA4, CLCNKB, CLDN1, CLDN10, CLDN11, CLDN12, CLDN15
- CLDN16, CLDN18, CLDN19, CLDN2, CLDN20, CLDN22, CLDN24, CLDN3, CLDN4, CLDN6, CLDN7, CLDN8, CLDN9, CLDND1, CLEC12A, CLEC12B, CLEC14A, CLEC17A, CLEC1A, CLEC1B, CLEC2A, CLEC2B, CLEC2D, CLEC4G, CLEC4M, CLEC5A, CLEC7A, CLEC9A, CLMP, CLN3, CLRN1, CLRN2, CLSTN1, CLSTN2, CLSTN3, CLTRN, CMKLR1, CMKLR2, CNNM2, CNNM3, CNNM4, CNR1, CNR2, CNTFR, CNTN1, CNTN2, CNTN3, CNTN4, CNTN5, CNTN6
- CNTNAP1, CNTNAP2, CNTNAP3, CNTNAP3B, CNTNAP4, CNTNAP5, COL13A1, COLEC12, CORIN, CPD, CPM, CR1, CR2, CRB1, CRB2, CRB3, CRHR1, CRHR2, CRIM1, CRIPTO, CRLF1, CRLF2, CRLF3, CRTAM, CSF1, CSF1R, CSF2RA, CSF2RB, CSF3R, CSMD1, CSMD2, CSPG4, CSPG5, CTLA4, CTNS, CUZD1, CX3CL1, CX3CR1, CXADR, CXCL16, CXCR1, CXCR2, CXCR3, CXCR4, CXCR5, CXCR6, CYB5D2, CYBB, CYSLTR1, CYSLTR2
- DAG1, DAGLA, DAGLB, DCBLD1, DCBLD2, DCC, DCHS1, DCHS2, DCSTAMP, DCT, DDR1, DDR2, DGCR2, DIP2A, DISP1, DISP2, DISP3, DLK1, DLK2, DLL1, DLL3, DLL4, DNAJB11, DNER, DPEP1, DPEP2, DPEP3, DPP10, DPP4, DPP6, DRD1, DRD2, DRD3, DRD4, DRD5, DSC1, DSC2, DSC3, DSCAM, DSCAML1, DSG1, DSG2, DSG3, DSG4, DUOX1, DUOX2, DUOXA1, DYNAP, DYSF, EBP
- ECE1, ECSCR, EDA, EDA2R, EDAR, EDNRA, EDNRB, EFNA1, EFNA2, EFNA3, EFNA4, EFNA5, EFNB1, EFNB2, EFNB3, EGF, EGFR, ELAPOR1, ELAPOR2, ELFN1, ELFN2, EMB, EMCN, EMP1, EMP2, EMP3, ENG, ENO1, ENPEP, ENPP1, ENPP3, ENPP4, ENPP5, ENPP6, ENTPD1, ENTPD3, ENTREP3, EPCAM, EPGN, EPHA1, EPHA10, EPHA2, EPHA3, EPHA4, EPHA5, EPHA6, EPHA7, EPHA8, EPHB1, EPHB2
- EPHB3, EPHB4, EPHB6, EPOR, EQTN, ERBB2, ERBB3, ERBB4, EREG, ERMAP, ERMP1, ERVFC1, ERVFRD-1, ERVK-18, ERVK-19, ERVK-21, ERVK-24, ERVK-25, ERVK-6, ERVK-7, ERVK-8, ERVK-9, ERVK13-1, ERVMER34-1, ERVPABLB-1, ERVS71-1, ERVV-1, ERVV-2, ERVW-1, ESAM, ESYT3, EVA1C, EVC2, EVI2A, EVI2B, F11R, F2R, F2RL1, F2RL2, F2RL3, F3, FAIM2, FAM171A1, FAM171A2, FAM171B, FAM174A, FAM174B, FAM187B, FAP, FAS
- FASLG, FAT1, FAT2, FAT3, FAT4, FCAMR, FCAR, FCER1A, FCER1G, FCER2, FCGR1A, FCGR1BP, FCGR2A, FCGR2B, FCGR2C, FCGR3A, FCGR3B, FCGRT, FCMR, FCRL1, FCRL2, FCRL3, FCRL4, FCRL5, FCRL6, FFAR1, FFAR2, FFAR3, FFAR4, FGFR1, FGFR2, FGFR3, FGFR4, FGFRL1, FKRP, FLOT1, FLRT1, FLRT2, FLRT3, FLT1, FLT3, FLT3LG, FLT4, FLVCR1, FLVCR2, FNDC10, FNDC4, FNDC5, FNDC9, FOLH1
- FOLR1, FOLR2, FOLR3, FPR1, FPR2, FPR3, FRAS1, FREM2, FRRS1, FSHR, FURIN, FZD1, FZD10, FZD2, FZD3, FZD4, FZD5, FZD6, FZD7, FZD8, FZD9, GABBR1, GABBR2, GABRA1, GABRA2, GABRA3, GABRA4, GABRA5, GABRA6, GABRB1, GABRB2, GABRB3, GABRD, GABRE, GABRG1, GABRG2, GABRG3, GABRP, GABRQ, GABRR1, GABRR2, GABRR3, GALR1, GALR2, GALR3, GAS1, GCGR, GDPD2, GDPD5, GFRA1
- GFRA2, GFRA3, GFRA4, GFRAL, GFY, GGT1, GGT3P, GGT7, GHR, GHRHR, GHSR, GINM1, GIPR, GJA1, GJA3, GJA4, GJB1, GJB2, GJB3, GJB4, GJB5, GJB6, GJB7, GJC1, GJC2, GJC3, GJD2, GLDN, GLG1, GLIPR1, GLMP, GLP1R, GLP2R, GLRA1, GLRA2, GLRA3, GLRB, GML, GNAI2, GNRHR, GNRHR2, GP1BA, GP1BB, GP2, GP5, GP6, GP9, GPA33, GPBAR1, GPC1
- GPC2, GPC3, GPC4, GPC5, GPC6, GPER1, GPIHBP1, GPM6A, GPM6B, GPNMB, GPR101, GPR107, GPR108, GPR119, GPR12, GPR132, GPR135, GPR137, GPR137B, GPR137C, GPR139, GPR141, GPR142, GPR143, GPR146, GPR148, GPR149, GPR15, GPR150, GPR151, GPR152, GPR153, GPR155, GPR156, GPR157, GPR158, GPR160, GPR161, GPR162, GPR17, GPR171, GPR173, GPR174, GPR176, GPR179, GPR18, GPR180, GPR182, GPR183, GPR19
- GPR20, GPR21, GPR22, GPR25, GPR26, GPR27, GPR3, GPR31, GPR32, GPR32P1, GPR33, GPR34, GPR35, GPR37, GPR37L1, GPR39, GPR4, GPR42, GPR45, GPR50, GPR52, GPR55, GPR6, GPR61, GPR62, GPR63, GPR65, GPR68, GPR75, GPR78, GPR82, GPR83, GPR84, GPR85, GPR87, GPR88, GPRC5A, GPRC5B, GPRC5C, GPRC5D, GPRC6A, GRAMD1B, GRIA1, GRIA2, GRIA3, GRIA4, GRID1, GRID2, GRIK1, GRIK2
- GRIK3, GRIK4, GRIK5, GRIN1, GRIN2A, GRIN2B, GRIN2C, GRIN2D, GRIN3A, GRIN3B, GRM1, GRM2, GRM3, GRM4, GRM5, GRM6, GRM7, GRM8, GRPR, GSG1, GSG1L, GSG1L2, GUCY2C, GUCY2D, GUCY2F, GYPA, GYPC, HAS2, HAVCR1, HAVCR2, HBEGF, HCAR1, HCAR2, HCAR3, HCRTR1, HCRTR2, HEG1, HEPACAM, HEPACAM2, HEPH, HEPHL1, HERVK, HEXIM1, HFE, HHIP, HHLA2, HIDE1, HJV, HLA-A, HLA-B
- HLA-C, HLA-DMA, HLA-DMB, HLA-DOA, HLA-DOB, HLA-DPA1, HLA-DPB1, HLA-DQA1, HLA-DQA2, HLA-DQB1, HLA-DQB2, HLA-DRA, HLA-DRB1, HLA-DRB3, HLA-DRB4, HLA-DRB5, HLA-E, HLA-F, HLA-G, HLA-H, HM13, HMMR, HRAS, HRH1, HRH2, HRH3, HRH4, HTR1A, HTR1B, HTR1D, HTR1E, HTR1F, HTR2A, HTR2B, HTR2C, HTR3A, HTR3B, HTR3C, HTR3D, HTR3E, HTR4, HTR5A, HTR6, HTR7, HYAL2, ICAM1, ICAM2, ICAM3, ICAM4, ICAM5
- ICOS, ICOSLG, IFNAR1, IFNAR2, IFNGR1, IFNGR2, IFNLR1, IGDCC3, IGDCC4, IGF1R, IGF2R, IGFLR1, IGHA1, IGHA2, IGHD, IGHD1-1, IGHE, IGHG1, IGHG2, IGHG3, IGHG4, IGHJ1, IGHM, IGHV1-18, IGHV1-2, IGHV1-24, IGHV1-3, IGHV1-38-4, IGHV1-45, IGHV1-46, IGHV1-58, IGHV1-69, IGHV1-69-2, IGHV1-69D, IGHV1-8, IGHV2-26, IGHV2-5, IGHV2-70, IGHV2-70D, IGHV3-11, IGHV3-13, IGHV3-15, IGHV3-16, IGHV3-20, IGHV3-21, IGHV3-23, IGHV3-30, IGHV3-30-3, IGHV3-30-5, IGHV3-33
- IGHV3-35, IGHV3-38, IGHV3-38-3, IGHV3-43, IGHV3-43D, IGHV3-48, IGHV3-49, IGHV3-53, IGHV3-64, IGHV3-64D, IGHV3-66, IGHV3-7, IGHV3-72, IGHV3-73, IGHV3-74, IGHV3-9, IGHV4-28, IGHV4-30-2, IGHV4-30-4, IGHV4-31, IGHV4-34, IGHV4-38-2, IGHV4-39, IGHV4-4, IGHV4-59, IGHV4-61, IGHV5-10-1, IGHV5-51, IGHV6-1, IGHV7-4-1, IGHV7-81, IGHV8-51-1, IGKC, IGKJ1, IGKV1-12, IGKV1-13, IGKV1-16, IGKV1-17, IGKV1-27, IGKV1-33, IGKV1-37, IGKV1-39, IGKV1-5, IGKV1-6, IGKV1-8, IGKV1-9, IGKV1D-12, IGKV1D-13, IGKV1D-16, IGKV1D-17
- IGKV1D-33, IGKV1D-37, IGKV1D-39, IGKV1D-42, IGKV1D-43, IGKV1D-8, IGKV2-24, IGKV2-28, IGKV2-29, IGKV2-30, IGKV2-40, IGKV2D-24, IGKV2D-26, IGKV2D-28, IGKV2D-29, IGKV2D-30, IGKV2D-40, IGKV3-11, IGKV3-15, IGKV3-20, IGKV3-7, IGKV3D-11, IGKV3D-15, IGKV3D-20, IGKV3D-7, IGKV4-1, IGKV5-2, IGKV6-21, IGKV6D-21, IGKV6D-41, IGLC1, IGLC2, IGLC3, IGLC6, IGLC7, IGLJ1, IGLV1-36, IGLV1-40, IGLV1-44, IGLV1-47, IGLV1-50, IGLV1-51, IGLV10-54, IGLV11-55, IGLV2-11, IGLV2-14, IGLV2-18, IGLV2-23, IGLV2-33, IGLV2-8
- IGLV3-1, IGLV3-10, IGLV3-12, IGLV3-16, IGLV3-19, IGLV3-21, IGLV3-22, IGLV3-25, IGLV3-27, IGLV3-32, IGLV3-9, IGLV4-3, IGLV4-60, IGLV4-69, IGLV5-37, IGLV5-39, IGLV5-45, IGLV5-48, IGLV5-52, IGLV6-57, IGLV7-43, IGLV7-46, IGLV8-61, IGLV9-49, IGSF1, IGSF11, IGSF3, IGSF5, IGSF6, IGSF8, IGSF9, IGSF9B, IL10RA, IL10RB, IL11RA, IL12RB1, IL12RB2, IL13RA1, IL13RA2, IL15RA, IL17RA, IL17RB, IL17RC, IL17RD, IL17RE, IL18R1, IL18RAP, IL1R1, IL1R2, IL1RAP
- IL1RAPL1, IL1RAPL2, IL1RL1, IL1RL2, IL20RA, IL20RB, IL21R, IL22RA1, IL22RA2, IL23R, IL27RA, IL2RA, IL2RB, IL2RG, IL31RA, IL3RA, IL4R, IL5RA, IL6R, IL6ST, IL7R, IL9R, ILDR1, IMPG2, INSR, INSRR, IRAG1, ISLR2, ITFG1, ITGA1, ITGA10, ITGA11, ITGA2, ITGA2B, ITGA3, ITGA4, ITGA5, ITGA6, ITGA7, ITGA8, ITGA9, ITGAD, ITGAE, ITGAL, ITGAM, ITGAV, ITGAX, ITGB1, ITGB1BP1, ITGB2
- ITGB3, ITGB4, ITGB5, ITGB6, ITGB7, ITGB8, ITLN1, ITM2B, ITM2C, IZUMO1, IZUMO1R, IZUMO3, JAG1, JAG2, JAM2, JAM3, JAML, JMJD6, KCNA3, KCNG4, KCNJ10, KCNJ12, KCNJ15, KCNJ3, KCNJ4, KCNK18, KCNK5, KCNMB1, KCNMB2, KCNMB3, KCNMB4, KCNS1, KCNV2, KCT2, KDR, KEL, KIAA0319, KIAA0319L, KIAA1549L, KIR2DL1, KIR2DL2, KIR2DL3, KIR2DL4, KIR2DL5A, KIR2DL5B, KIR2DS1, KIR2DS2, KIR2DS3, KIR2DS4, KIR2DS5
- KIR3DL1, KIR3DL2, KIR3DL3, KIR3DS1, KIRREL1, KIRREL2, KIRREL3, KISS1R, KIT, KITLG, KL, KLB, KLRB1, KLRC1, KLRC2, KLRC3, KLRD1, KLRF1, KLRF2, KLRG1, KLRK1, KREMEN1, KREMEN2, L1CAM, LAG3, LAIR1, LAMA4, LAMP1, LAMP2, LAMP3, LAMP5, LANCL1, LAYN, LCT, LDLR, LDLRAD3, LDLRAD4, LEPR, LGR4, LGR5, LGR6, LHCGR, LHFPL1, LHFPL4, LHFPL5, LHFPL7, LIFR, LILRA1, LILRA2, LILRA3
- LILRA4, LILRA5, LILRA6, LILRB1, LILRB2, LILRB3, LILRB4, LILRB5, LIM2, LIN7C, LINGO1, LINGO2, LINGO3, LINGO4, LMAN2, LMAN2L, LMBR1, LMBR1L, LMBRD1, LMBRD2, LNPEP, LPAR1, LPAR2, LPAR3, LPAR4, LPAR5, LPAR6, LPL, LRFN1, LRFN2, LRFN3, LRFN4, LRFN5, LRIG1, LRIG2, LRIG3, LRIT1, LRIT2, LRIT3, LRP1, LRP10, LRP11, LRP12, LRP1B, LRP2, LRP3, LRP4, LRP5, LRP6, LRP8
- LRPAP1, LRRC15, LRRC19, LRRC24, LRRC25, LRRC32, LRRC37A, LRRC37A2, LRRC37A3, LRRC37B, LRRC38, LRRC3B, LRRC4, LRRC4B, LRRC4C, LRRC52, LRRN1, LRRN2, LRRN3, LRRN4, LRRN4CL, LRRTM1, LRRTM2, LRRTM3, LRRTM4, LRTM1, LRTM2, LSAMP, LSMEM1, LSR, LTB, LTB4R, LTB4R2, LTBR, LTK, LY6D, LY6E, LY6G6C, LY6G6D, LY6G6F, LY6H, LY6K, LY75, LY9, LY96, LYNX1, LYPD1, LYPD2, LYPD3, LYPD4
- LYPD5, LYPD6B, LYPD8, LYSMD3, LYVE1, M6PR, MADCAM1, MAG, MALRD1, MAMDC4, MANSC1, MANSC4, MARCO, MAS1, MAS1L, MC1R, MC2R, MC3R, MC4R, MC5R, MCAM, MCHR1, MCHR2, MCOLN1, MDGA1, MDGA2, MEGF10, MEGF11, MEGF8, MEGF9, MELTF, MEP1A, MEP1B, MERTK, MET, MFAP3, MFAP3L, MFRP, MFSD11, MFSD12, MFSD14A, MFSD2A, MFSD2B, MFSD4A, MFSD4B, MFSD5, MFSD6, MFSD6L, MGRN1, MICA
- MICB, MILR1, MIP, MLNR, MME, MMEL1, MMP14, MMP16, MMP17, MMP24, MMP25, MOG, MOSMO, MPEG1, MPIG6B, MPL, MPZ, MPZL1, MPZL2, MPZL3, MR1, MRC1, MRC2, MRGPRD, MRGPRE, MRGPRF, MRGPRG, MRGPRX1, MRGPRX2, MRGPRX3, MRGPRX4, MS4A1, MS4A15, MS4A6A, MSLN, MSLNL, MSR1, MST1R, MTNR1A, MTNR1B, MUC1, MUC12, MUC13, MUC15, MUC16, MUC17, MUC21, MUC22, MUC3A, MUC3B
- MUC4, MUCL3, MUSK, MXRA7, MXRA8, MYADM, MYADML2, MYOF, NAALADL1, NAGPA, NALCN, NCAM1, NCAM2, NCMAP, NCR1, NCR2, NCR3, NCR3LG1, NCSTN, NECTIN1, NECTIN2, NECTIN3, NECTIN4, NEGR1, NEMP1, NEO1, NETO1, NETO2, NFAM1, NFASC, NGFR, NIPAL1, NIPAL2, NIPAL3, NIPAL4, NKAIN1, NKAIN2, NKAIN3, NLGN1, NLGN2, NLGN3, NLGN4X, NLGN4Y, NMBR, NMUR1, NMUR2, NOTCH1, NOTCH2, NOTCH3, NOTCH4
- NOX4, NPBWR1, NPBWR2, NPC1, NPC1L1, NPFFR1, NPFFR2, NPHS1, NPR1, NPR2, NPR3, NPSR1, NPTN, NPY1R, NPY2R, NPY4R, NPY5R, NPY6R, NRCAM, NRG1, NRG2, NRG3, NRG4, NRN1, NRN1L, NRP1, NRP2, NRROS, NRXN1, NRXN2, NRXN3, NT5E, NTM, NTNG1, NTNG2, NTRK1, NTRK2, NTRK3, NTSR1, NTSR2, NUP210, NUP210L, OGFR, OLR1, OMG, OPALIN, OPCML, OPN1LW, OPN1MW, OPN1SW
- OPN3, OPN4, OPN5, OPRD1, OPRK1, OPRL1, OPRM1, OR10A2, OR10A3, OR10A4, OR10A5, OR10A6, OR10A7, OR10AC1, OR10AD1, OR10AG1, OR10C1, OR10D3, OR10D4P, OR10G2, OR10G3, OR10G4, OR10G6, OR10G7, OR10G8, OR10G9, OR10H1, OR10H2, OR10H3, OR10H4, OR10H5, OR10J1, OR10J3, OR10J4, OR10J5, OR10J6P, OR10K1, OR10K2, OR10P1, OR10Q1, OR10R2, OR10S1, OR10T2, OR10V1, OR10W1, OR10X1, OR10Z1, OR11A1, OR11G2, OR11H1
- OR11H12, OR11H2, OR11H4, OR11H6, OR11H7, OR11L1, OR12D2, OR12D3, OR13A1, OR13C2, OR13C3, OR13C4, OR13C5, OR13C6P, OR13C8, OR13C9, OR13D1, OR13F1, OR13G1, OR13H1, OR13J1, OR14A16, OR14A2, OR14C36, OR14I1, OR14J1, OR14K1, OR14L1, OR1A1, OR1A2, OR1B1, OR1C1, OR1D2, OR1D4, OR1D5, OR1E1, OR1E2, OR1E3, OR1F1, OR1F12P, OR1F2P, OR1G1, OR1I1, OR1J1, OR1J2, OR1J4, OR1K1, OR1L1, OR1L3, OR1L4
- OR1L6, OR1L8, OR1M1, OR1N1, OR1N2, OR1P1, OR1Q1, OR1S1, OR1S2, OR2A1, OR2A12, OR2A14, OR2A2, OR2A25, OR2A4, OR2A5, OR2A7, OR2AE1, OR2AG1, OR2AG2, OR2AJ1, OR2AK2, OR2AP1, OR2AT4, OR2B11, OR2B2, OR2B3, OR2B6, OR2B8, OR2C1, OR2C3, OR2D2, OR2D3, OR2F1, OR2F2, OR2G2, OR2G3, OR2G6, OR2H1, OR2H2, OR2I1, OR2J1, OR2J2, OR2J3, OR2K2, OR2L13, OR2L2, OR2L3, OR2L5, OR2L8
- OR2M2, OR2M3, OR2M4, OR2M5, OR2M7, OR2S2, OR2T1, OR2T10, OR2T11, OR2T12, OR2T2, OR2T27, OR2T29, OR2T3, OR2T33, OR2T34, OR2T35, OR2T4, OR2T5, OR2T6, OR2T7, OR2T8, OR2V1, OR2V2, OR2W1, OR2W3, OR2W6P, OR2Y1, OR2Z1, OR3A1, OR3A2, OR3A3, OR3A4P, OR4A15, OR4A16, OR4A47, OR4A4P, OR4A5, OR4A8, OR4B1, OR4C11, OR4C12, OR4C13, OR4C15, OR4C16, OR4C3, OR4C45, OR4C46, OR4C5, OR4C6
- OR4D1, OR4D10, OR4D11, OR4D2, OR4D5, OR4D6, OR4D9, OR4E1, OR4E2, OR4F15, OR4F17, OR4F21, OR4F3, OR4F4, OR4F5, OR4F6, OR4K1, OR4K13, OR4K14, OR4K15, OR4K17, OR4K2, OR4K3, OR4K5, OR4L1, OR4M1, OR4M2, OR4N2, OR4N4, OR4N5, OR4P4, OR4Q2, OR4Q3, OR4S1, OR4S2, OR4X1, OR4X2, OR51A2, OR51A4, OR51A7, OR51B2, OR51B4, OR51B5, OR51B6, OR51D1, OR51E1, OR51E2, OR51F1, OR51F2, OR51G1
- OR51G2, OR51H1, OR51I1, OR51I2, OR51J1, OR51L1, OR51M1, OR51Q1, OR51S1, OR51T1, OR51V1, OR52A1, OR52A4P, OR52A5, OR52B2, OR52B4, OR52B6, OR52D1, OR52E1, OR52E2, OR52E4, OR52E5, OR52E6, OR52E8, OR52H1, OR52I1, OR52I2, OR52J3, OR52K1, OR52K2, OR52L1, OR52L2P, OR52M1, OR52N1, OR52N2, OR52N4, OR52N5, OR52P1, OR52R1, OR52W1, OR52Z1P, OR56A1, OR56A3, OR56A4, OR56A5, OR56B1, OR56B2, OR56B4, OR5A1, OR5A2
- OR5AC1, OR5AC2, OR5AK2, OR5AK3P, OR5AL1, OR5AN1, OR5AP2, OR5AR1, OR5AS1, OR5AU1, OR5B12, OR5B17, OR5B2, OR5B21, OR5B3, OR5C1, OR5D13, OR5D14, OR5D16, OR5D18, OR5F1, OR5G3, OR5H1, OR5H14, OR5H15, OR5H2, OR5H6, OR5I1, OR5J2, OR5K1, OR5K2, OR5K3, OR5K4, OR5L1, OR5L2, OR5M1, OR5M10, OR5M11, OR5M3, OR5M8, OR5M9, OR5P2, OR5P3, OR5T1, OR5T2, OR5T3, OR5V1, OR5W2, OR6A2, OR6B1
- OR6B2, OR6B3, OR6C1, OR6C2, OR6C3, OR6C4, OR6C6, OR6C65, OR6C68, OR6C70, OR6C74, OR6C75, OR6C76, OR6F1, OR6J1, OR6K2, OR6K3, OR6K6, OR6M1, OR6N1, OR6N2, OR6P1, OR6Q1, OR6S1, OR6T1, OR6V1, OR6X1, OR6Y1, OR7A10, OR7A17, OR7A2P, OR7A5, OR7C1, OR7C2, OR7D2, OR7D4, OR7E24, OR7G1, OR7G2, OR7G3, OR8A1, OR8B12, OR8B2, OR8B3, OR8B4, OR8B8, OR8D1, OR8D2, OR8D4, OR8G1
- OR8G2P, OR8G3, OR8G5, OR8H1, OR8H2, OR8H3, OR8I2, OR8J1, OR8J2, OR8J3, OR8K1, OR8K3, OR8K5, OR8S1, OR8U1, OR8U3, OR8U8, OR8U9, OR9A1P, OR9A2, OR9A4, OR9G1, OR9G4, OR9G9, OR9I1, OR9K2, OR9Q1, OR9Q2, OSMR, OSTM1, OTOA, OTOP1, OTOP2, OXER1, OXGR1, OXTR, P2RX1, P2RX2, P2RX3, P2RX4, P2RX6, P2RX7, P2RY1, P2RY10, P2RY11, P2RY12, P2RY13, P2RY14, P2RY2, P2RY4
- P2RY6, P2RY8, PAM, PANX1, PANX2, PARM1, PCDH1, PCDH10, PCDH11X, PCDH11Y, PCDH12, PCDH15, PCDH17, PCDH18, PCDH19, PCDH20, PCDH7, PCDH8, PCDH9, PCDHA1, PCDHA10, PCDHA11, PCDHA12, PCDHA13, PCDHA2, PCDHA3, PCDHA4, PCDHA5, PCDHA6, PCDHA7, PCDHA8, PCDHA9, PCDHAC1, PCDHAC2, PCDHB1, PCDHB10, PCDHB11, PCDHB12, PCDHB13, PCDHB14, PCDHB15, PCDHB16, PCDHB2, PCDHB3, PCDHB4, PCDHB5, PCDHB6, PCDHB7, PCDHB8, PCDHB9
- PCDHGA1, PCDHGA10, PCDHGA11, PCDHGA12, PCDHGA2, PCDHGA3, PCDHGA4, PCDHGA5, PCDHGA6, PCDHGA7, PCDHGA8, PCDHGA9, PCDHGB1, PCDHGB2, PCDHGB3, PCDHGB4, PCDHGB5, PCDHGB6, PCDHGB7, PCDHGC3, PCDHGC4, PCDHGC5, PCNX1, PCNX2, PCSK5, PDCD1, PDCD1LG2, PDGFRA, PDGFRB, PDPN, PEAR1, PECAM1, PGAP1, PGAP6, PHEX, PI16, PIEZO1, PIEZO2, PIGO, PIGR, PIGT, PIK3IP1, PILRA, PILRB, PITPNM3, PKD1, PKD1L1, PKD1L2, PKD1L3, PKD2
- PKD2L1, PKDREJ, PKHD1, PKHD1L1, PLA2R1, PLAUR, PLB1, PLD2, PLD5, PLET1, PLG, PLGRKT, PLP1, PLPP1, PLPP2, PLPP3, PLPPR1, PLPPR4, PLPPR5, PLSCR1, PLSCR4, PLVAP, PLXDC1, PLXDC2, PLXNA1, PLXNA2, PLXNA3, PLXNA4, PLXNB1, PLXNB2, PLXNB3, PLXNC1, PLXND1, PMEL, PMEPA1, PODXL, PODXL2, POPDC1, PRIMA1, PRLHR, PRLR, PRND, PRNP, PROCR, PROKR1, PROKR2, PROM1, PROM2, PRPH2, PRRT3
- PRSS21, PRSS41, PRSS8, PRTG, PSCA, PSEN1, PSEN2, PTAFR, PTCH1, PTCH2, PTCHD1, PTCHD3, PTCHD4, PTCRA, PTDSS1, PTGDR, PTGDR2, PTGER1, PTGER2, PTGER3, PTGER4, PTGFR, PTGFRN, PTGIR, PTGS2, PTH1R, PTH2R, PTK7, PTPRA, PTPRB, PTPRC, PTPRD, PTPRE, PTPRF, PTPRG, PTPRH, PTPRJ, PTPRK, PTPRM, PTPRN, PTPRN2, PTPRO, PTPRQ, PTPRR, PTPRS, PTPRT, PTPRU, PTPRZ1, PTTG1IP, PVR
- PVRIG, QRFPR, QSOX1, QSOX2, RAET1E, RAET1G, RAET1L, RAMP1, RAMP2, RAMP3, RECK, RELL1, RELL2, RELT, RET, RGMA, RGMB, RGR, RHAG, RHBDF2, RHBDL2, RHCG, RHO, RNF128, RNF13, RNF130, RNF149, RNF150, RNF167, RNF43, RNFT1, ROBO1, ROBO2, ROBO3, ROBO4, ROM1, ROR1, ROR2, ROS1, RPH3A, RPN1, RPRM, RPRML, RPSA, RRH, RTN4, RTN4R, RTN4RL1, RTN4RL2, RXFP1
- RXFP2, RXFP3, RXFP4, RYK, S1PR1, S1PR2, S1PR3, S1PR4, S1PR5, SCAP, SCARA5, SCARB1, SCARF1, SCARF2, SCART1, SCN10A, SCN11A, SCN1A, SCN1B, SCN2A, SCN2B, SCN3A, SCN3B, SCN4A, SCN4B, SCN5A, SCN7A, SCN8A, SCN9A, SCNN1A, SCNN1B, SCNN1D, SCNN1G, SCTR, SDC1, SDC2, SDC3, SDC4, SDK1, SDK2, SECTM1, SELE, SELL, SELP, SELPLG, SEMA4A, SEMA4B, SEMA4C, SEMA4D, SEMA4F
- SEMA4G, SEMA5A, SEMA5B, SEMA6A, SEMA6B, SEMA6C, SEMA6D, SEMA7A, SERINC2, SERINC3, SERINC4, SERINC5, SERTAD1, SEZ6, SEZ6L2, SGCA, SGCB, SGCD, SGCE, SGCZ, SHANK1, SHISA4, SHISA6, SHISA7, SHISA8, SHISA9, SHISAL1, SIDT1, SIDT2, SIGIRR, SIGLEC1, SIGLEC10, SIGLEC11, SIGLEC12, SIGLEC14, SIGLEC15, SIGLEC16, SIGLEC5, SIGLEC6, SIGLEC7, SIGLEC8, SIGLEC9, SIGLECL1, SIGMAR1, SIRPA, SIRPB1, SIRPB2, SIRPG, SIT1, SLAMF1
- SLAMF6, SLAMF7, SLAMF8, SLAMF9, SLC10A1, SLC10A2, SLC10A3, SLC10A4, SLC10A5, SLC10A6, SLC11A1, SLC11A2, SLC12A1, SLC12A2, SLC12A3, SLC12A4, SLC12A5, SLC12A6, SLC12A7, SLC12A8, SLC12A9, SLC13A1, SLC13A2, SLC13A3, SLC13A4, SLC14A1, SLC14A2, SLC15A1, SLC15A2, SLC15A4, SLC15A5, SLC16A1, SLC16A12, SLC16A4, SLC16A5, SLC16A6, SLC16A7, SLC16A8, SLC17A1, SLC17A5, SLC17A9, SLC18A3, SLC19A1, SLC19A2, SLC19A3, SLC1A1, SLC1A2, SLC1A3, SLC1A4, SLC1A5
- SLC1A6, SLC1A7, SLC20A2, SLC22A1, SLC22A11, SLC22A12, SLC22A13, SLC22A14, SLC22A15, SLC22A16, SLC22A17, SLC22A2, SLC22A20P, SLC22A23, SLC22A25, SLC22A3, SLC22A4, SLC22A5, SLC22A6, SLC22A7, SLC22A8, SLC22A9, SLC23A1, SLC23A2, SLC24A2, SLC24A3, SLC24A4, SLC26A1, SLC26A2, SLC26A3, SLC26A4, SLC26A5, SLC26A6, SLC26A8, SLC26A9, SLC28A1, SLC28A2, SLC28A3, SLC29A1, SLC29A2, SLC29A3, SLC29A4, SLC2A1, SLC2A11, SLC2A12, SLC2A13, SLC2A14, SLC2A2, SLC2A3, SLC2A4
- SLC2A5, SLC2A7, SLC2A8, SLC2A9, SLC30A1, SLC31A1, SLC34A1, SLC34A2, SLC34A3, SLC35A5, SLC35F4, SLC36A1, SLC36A2, SLC36A3, SLC36A4, SLC37A1, SLC38A1, SLC38A11, SLC38A2, SLC38A4, SLC38A5, SLC38A8, SLC39A10, SLC39A12, SLC39A14, SLC39A2, SLC39A4, SLC39A5, SLC39A6, SLC39A8, SLC39A9, SLC3A1, SLC3A2, SLC40A1, SLC41A1, SLC41A2, SLC41A3, SLC43A1, SLC43A2, SLC43A3, SLC44A1, SLC44A2, SLC44A3, SLC44A4, SLC44A5, SLC45A2, SLC45A4, SLC46A1, SLC46A2, SLC46A3
- SLC47A1, SLC49A3, SLC49A4, SLC4A1, SLC4A10, SLC4A4, SLC4A5, SLC4A7, SLC4A8, SLC51A, SLC51B, SLC52A1, SLC52A2, SLC52A3, SLC5A1, SLC5A10, SLC5A11, SLC5A12, SLC5A2, SLC5A3, SLC5A4, SLC5A5, SLC5A6, SLC5A7, SLC5A8, SLC5A9, SLC66A1, SLC6A1, SLC6A11, SLC6A12, SLC6A13, SLC6A14, SLC6A15, SLC6A16, SLC6A18, SLC6A19, SLC6A2, SLC6A20, SLC6A3, SLC6A4, SLC6A5, SLC6A6, SLC6A7, SLC6A8, SLC6A9, SLC7A1, SLC7A10, SLC7A2, SLC7A3, SLC7A4
- SLC7A5, SLC7A6, SLC7A9, SLC8A1, SLC8A2, SLC8A3, SLC9A1, SLC9A2, SLC9A3, SLC9A6, SLCO1A2, SLCO1B1, SLCO1B3, SLCO1B7, SLCO1C1, SLCO2A1, SLCO2B1, SLCO3A1, SLCO4A1, SLCO4C1, SLCO5A1, SLCO6A1, SLITRK1, SLITRK2, SLITRK3, SLITRK4, SLITRK5, SLITRK6, SLURP2, SMIM11, SMO, SNHG28, SORCS1, SORCS2, SORCS3, SORL1, SORT1, SPACA1, SPACA4, SPAM1, SPINT1, SPINT2, SPN, SPNS2, SPNS3, SPPL2A, SPPL2B, SPPL2C, SPRN, SSPN
- SSR1, SSTR1, SSTR2, SSTR3, SSTR4, SSTR5, ST14, ST6GAL1, STAB1, STAB2, STBD1, STEAP4, STIM1, STIMATE, STRA6, STS, STT3B, STX1A, SUCNR1, SUCO, SUSD1, SUSD2, SUSD3, SUSD4, SUSD5, SUSD6, SV2A, SVOPL, SYNPR, SYP, SYPL1, TAAR1, TAAR2, TAAR5, TAAR6, TAAR8, TAAR9, TACR1, TACR2, TACR3, TACSTD2, TARM1, TAS1R1, TAS1R2, TAS1R3, TAS2R1, TAS2R10, TAS2R14, TAS2R16, TAS2R19
- TAS2R20, TAS2R3, TAS2R30, TAS2R38, TAS2R39, TAS2R4, TAS2R46, TAS2R7, TAS2R8, TAS2R9, TBXA2R, TCIRG1, TCTN2, TCTN3, TECTA, TECTB, TEK, TENM1, TENM2, TENM3, TENM4, TEX101, TFG, TFPI, TFR2, TFRC, TGFA, TGFBR1, TGFBR2, TGFBR3, TGOLN2, THBD, THSD1, THSD7A, THSD7B, THY1, TIE1, TIGIT, TIMD4, TLR1, TLR10, TLR2, TLR3, TLR4, TLR5, TLR6, TLR7, TLR8, TLR9, TM4SF1
- TM4SF18, TM4SF20, TM4SF4, TM4SF5, TM7SF3, TM9SF1, TM9SF2, TM9SF3, TM9SF4, TMC7, TMCO3, TMED1, TMED7, TMED9, TMEFF1, TMEFF2, TMEM104, TMEM106A, TMEM106B, TMEM108, TMEM114, TMEM116, TMEM123, TMEM131L, TMEM132A, TMEM132B, TMEM132C, TMEM132D, TMEM132E, TMEM140, TMEM145, TMEM150A, TMEM150B, TMEM154, TMEM158, TMEM161A, TMEM171, TMEM178A, TMEM178B, TMEM179B, TMEM182, TMEM184A, TMEM204, TMEM213, TMEM217, TMEM219, TMEM225, TMEM231, TMEM245, TMEM25
- TMEM255A, TMEM255B, TMEM26, TMEM30A, TMEM30CP, TMEM37, TMEM62, TMEM63A, TMEM63B, TMEM63C, TMEM67, TMEM87A, TMEM87B, TMEM8B, TMEM9, TMEM95, TMEM9B, TMIGD1, TMIGD2, TMIGD3, TMPRSS11B, TMPRSS11D, TMPRSS11E, TMPRSS13, TMPRSS15, TMPRSS5, TMPRSS6, TMX3, TMX4, TNF, TNFRSF10A, TNFRSF10B, TNFRSF10C, TNFRSF10D, TNFRSF11A, TNFRSF11B, TNFRSF12A, TNFRSF13B, TNFRSF13C, TNFRSF14, TNFRSF17, TNFRSF18, TNFRSF19, TNFRSF1A, TNFRSF1B, TNFRSF21, TNFRSF25, TNFRSF4, TNFRSF6B, TNFRSF8
- TNFRSF9, TNFSF10, TNFSF11, TNFSF12, TNFSF13, TNFSF13B, TNFSF14, TNFSF15, TNFSF18, TNFSF4, TNFSF8, TNFSF9, TP53I13, TPBG, TPBGL, TPO, TPRA1, TPSG1, TRABD2A, TRABD2B, TRAC, TRAF2, TRAF3, TRAT1, TRB, TRBC1, TRBC2, TRDC, TREH, TREM1, TREM2, TREML1, TREML2, TRGC1, TRGC2, TRHDE, TRHR, TRIL, TRPV2, TRPV4, TRPV5, TRPV6, TSHR, TSPAN1, TSPAN11, TSPAN13, TSPAN14, TSPAN15, TSPAN17, TSPAN18
- TSPAN2, TSPAN3, TSPAN31, TSPAN33, TSPAN4, TSPAN5, TSPAN6, TSPAN7, TSPAN8, TSPAN9, TTYH1, TTYH2, TTYH3, TXNDC15, TYR, TYRO3, TYROBP, TYRP1, UBAC2, UGT1A9, UGT8, ULBP1, ULBP2, ULBP3, UMOD, UMODL1, UNC5A, UNC5B, UNC5C, UNC5D, UNC93A, UNC93B1, UPK1A, UPK1B, UPK2, UPK3A, UPK3B, UPK3BL1, UPK3BL2, USH2A, UTS2R, VASN, VCAM1, VIPR1, VIPR2, VLDLR, VN1R1, VN1R2, VN1R3, VN1R4
- VNN1, VNN2, VSIG1, VSIG10, VSIG10L, VSIG2, VSIG8, VSIR, VSTM1, VSTM4, VSTM5, VTCN1, XCR1, XKR3, XPNPEP2, ZACN, ZAN, ZDHHC11, ZDHHC11B, ZDHHC5, ZFYVE27, ZNRF3, ZNRF4, ZP1, ZP2, ZP3, ZP4, ZPLD1

Category: cell surface